Candidate Homo sapiens genes, from OCR of the figure and alias matching: CASP3, CASP14, CASP2, CASP6, CASP9, CASP5, CASP4, AIFM1, CASP7, APAF1, CASP8, BID, DIABLO, HTRA2, BCL2, BAK1, CASP1, CASP12, CASP10, BAX

Caption: In the extrinsic pathway upon ligand binding to specific receptors the DISC complex is formed and caspase 8 activated. In the intrinsic pathway release of cyt c from the mitochondria result in the formation of the apoptosome and activation of caspase 9. Caspase 8 and 9 then activate downstream caspases such as caspase 3 resulting in cell death. The two pathways are connected through the cleavage of the BH3 only protein BID.
Paper: Role of Apoptosis in disease. B. Favaloro, et al. Aging (Albany NY). 2012 May;4(5):330-349. PMC3384434, F1
Pathway figure: Role of Apoptosis in disease
